Possible Homo sapiens genes, matched automatically to the figure's text: PRKAA1, PRKAA2, PRKAB1, PRKAB2, PRKAG1, PRKAG2, PRKAG3, SCLY, SELENOP, PTPN1, IARS1, IRS1, IRS2, IRS4, AKT1, AKT2, AKT3

Caption: Schematic representation of the possible interactions between Se metabolism and lipid metabolism. Selenoprotein P (SELENOP) has shown an ability to de-activate AMP-activated protein kinase (AMPK) and inhibit insulin signaling in liver and skeletal muscle (). AMPK limits cholesterol synthesis in the liver, thus representing a potential node through which SELENOP may regulate cholesterol. SELENOP and other selenoproteins can be degraded to produce selenocysteine (Sec) residues that are further metabolized through a process involving selenocysteine lyase (SCLY) to produce Se. This Se can then be used for de-novo synthesis of selenoproteins. The antioxidant activity of selenoproteins may promote the negative regulation of insulin signaling by preventing the oxidative inactivation of protein tyrosine phosphatase 1B (PTP1B) by hydrogen peroxide (H2O2). PTP1B de-phosphorylates the IR and insulin receptor substrate (IRS), which, in turn, reduces protein kinase B (AKT)-mediated lipogenesis. Through affecting this pathway, SCLY could work to limit lipogenesis ().
Paper: Sex-Specific Metabolic Impairments in a Mouse Model of Disrupted Selenium Utilization. Penny M. Kremer, et al. Front Nutr. 2021;8:682700. PMC8141863, F3
Pathway figure: Sex-Specific Metabolic Impairments in a Mouse Model of Disrupted Selenium Utilization
